Target: PHF2
Organism: Homo sapiens
Identifier: O75151
Protein name: Lysine-specific demethylase PHF2

Regulation collected from pathway and interaction resources:
1. ARID5B (AT-rich interactive domain-containing protein 5B) activates PHF2 [SIGNOR; PMID 21532585]
2. PRKACA (cAMP-dependent protein kinase catalytic subunit alpha) acts on PHF2 [PhosphoSite; PMID 21532585]
3. Signalling regulators without a cited paper, each acts on PHF2: CHEK1 [PhosphoSite, iPTMnet]; MAPK1 [iPTMnet]
4. MYC (Myc proto-oncogene protein) regulates transcription of PHF2 [HTRIdb; PMID 18414489]
5. Phosphorylation at Ser757 by PRKACA [PhosphoSite]
6. Phosphorylation at Ser899 by PRKACA [PhosphoSite]
7. Phosphorylation at Ser929 by CHEK1 [PhosphoSite]
8. Phosphorylation at Ser954 by PRKACA [PhosphoSite]
9. Phosphorylation at Ser1056 by PRKACA [PhosphoSite]

Intercellular roles and location: intracellular, receptor